Gdap5 (MGI:MGI:1337998)
GO-CAM causal activity model. Organism: Mus musculus.

Annotated activities:
- Gdap5 acts causally upstream of or within response to retinoic acid [PMID 10217254]